Glycine biosynthesis in Brucella abortus (strain 2308)

Class: Amino-acid biosynthesis

Sub-pathway: glycine from L-serine
Step 1 of 1: Serine hydroxymethyltransferase, gene glyA (BAB1_0787), UniProt Q2YN95, EC 2.1.2.1
  (6R)-5,10-methylene-5,6,7,8-tetrahydrofolate + glycine + H2O = (6S)-5,6,7,8-tetrahydrofolate + L-serine [RHEA:15481]
  Cofactors: pyridoxal 5'-phosphate
  Location: Cytoplasm
  Evidence for the pathway: by sequence model
